P2RY1-TMED2 complex
Homo sapiens, CORUM

p24A and p23 are specific cargo receptors of GPCRs and differentially control GPCR trafficking in the biosynthetic pathway, and thereby, p24A and p23 regulate GPCR signaling in astrocytes (PMID: 21219331).

Synonyms: P2Y1R-p24A complex
Functions: intracellular protein transport; G protein-coupled receptor signaling pathway; G protein-coupled purinergic nucleotide receptor signaling pathway; purinergic nucleotide receptor signaling pathway
Cell line: HEK293 cells
Purification: coimmunoprecipitation
Reference: PMID 21219331

Subunits (2):
- P2RY1 (purinergic receptor P2Y1): P2Y purinoceptor 1
- TMED2 (transmembrane p24 trafficking protein 2): Transmembrane emp24 domain-containing protein 2
